TIGAR
Type: protein
Organism: Homo sapiens
Identifier: Q9NQ88
Protein name: Fructose-2,6-bisphosphatase TIGAR

Curated causal relations that act on it:
TP53 (Cellular tumor antigen p53) increases the expression of TIGAR by transcriptional regulation.
  Evidence (PMID 27803158; Homo sapiens, T-47D cell): TP53 inducible glycolysis and apoptosis regulator (TIGAR) is a bisphosphatase that reduces glycolysis and is highly expressed in carcinoma cells in the majority of human breast cancers. TIGAR is the only known phosphatase glycolytic modulator regulated by TP53. The current study delineates the role of TIGAR in OXPHOS and glycolytic metabolic reprogramming in breast cancer.